Curated chemical-gene interactions, Comparative Toxicogenomics Database
Organism: Rattus norvegicus

The compound results in increased expression of protein:
- 1700009N14Rikl, Abcd1, Agtrap, Apol9a, Arhgap20, Atl1, Atp10b, B9d2, Bet1l, C1qc, Cbx1, Ccdc32, Ccnyl1, Ccs, Cd55, Cfap298, Chmp7, Coprs, Coq4, Csnk1a1, Dcaf13, Dctn6, Ddit3, Degs1, Dnajc14, Dnmbp, Dynlt3, Ears2, Elovl1, Elovl5, Evc, Fbln1, Gabarap, Gnai1, Gsta2, Gtf2h5, H1f0, H1f5, H2az2, H3f3c, Hebp2, Herpud2, H2ac21, Hnrnpc, Hspa5, Isoc2b, Itgb1bp1, Kazn, Ldb1, Lrrc7, Macroh2a1, Macroh2a2, Mgat4b, Mov10, Mpv17l2, Mrpl51, Mrpl54, Mrps14, Mtrfr, Nucleolin, Nhp2, Nr3c2, Orai1, Pabpc1, Pabpc4, Pccb, Pex26, Pgpep1, Phldb1, Pik3cd, Pitpnm2, Pole4, Pphln1, Prkar1b, Psmb7, Rab6a, Rad17, Rhoq, Rnf185, Rspry1, S100a1, Samd8, Sar1a, Ski, Slit3, Slu7, Spns1, Sppl2b, St3gal1, Stk26, Susd2, Taf7, Tcaf1, Tent2, Thoc6, Tirap, Tkt, Tmem106c, Tmem208, Tmem222, Tp53i11, Tra2a, Ttc12, Ube2d1, Wdr74, Zeb1 (PMID 34958886)
- Gh1, Igf1 (PMID 31704167)
- Gnrh1, Lhb (PMID 29447956)
- Ghrh (PMID 32622971)
- Pou1f1 (PMID 38552810)

The compound results in decreased expression of protein:
- Adarb1, Alg12, Alg14, Caap1, Cd151, Ctss, Dap, Eef1a2, Eno3, Fabp4, Fancd2, Fos, Foxk2, Gng5, Ina, Klhl26, Klhl7, Map4, Mospd3, Mpp2, Nipa1, Npr3, Pias3, Rnf113a1, Rtn1, Shroom1, Slc48a1, Smim26, St7l, Tceanc, Them4, Tmem184c, Tram2, Ucp2, Wsb2 (PMID 34958886)
- Cyp11a1, Hsd3b1, Star (PMID 29447956)
- Bglap (PMID 28214531)

The compound affects the expression of protein:
- Prkaca, Sst (PMID 38552810)
- Igf1 (PMID 28214531)

The compound results in increased phosphorylation of protein:
- Creb1 (PMID 38552810)

The compound results in decreased expression of mRNA:
- Ghr (PMID 28214531)

The compound affects the expression of mRNA:
- Tnfsf11 (PMID 28214531)

Interactions in context:
- 4-phenylbutyric acid inhibits the reaction [the compound results in increased expression of DDIT3 protein] (PMID 34958886)
- 4-phenylbutyric acid inhibits the reaction [the compound results in increased expression of HSPA5 protein] (PMID 34958886)
- 4-phenylbutyric acid inhibits the reaction [the compound results in increased expression of RNF185 protein] (PMID 34958886)
- 4-phenylbutyric acid inhibits the reaction [the compound results in increased expression of UBE2D1 protein] (PMID 34958886)

Effects on cell and tissue processes:
- the compound results in decreased bone growth, in Femur (PMID 28214531)
- the compound results in decreased bone mineralization, in Femur (PMID 28214531)
- [the compound affects embryo development] which results in decreased branching involved in blood vessel morphogenesis, in Embryo, Mammalian, Allantois, Blood Vessels (PMID 31704167)
- the compound results in decreased branching involved in blood vessel morphogenesis, in Embryo, Mammalian, Allantois, Blood Vessels (PMID 31704167)
- the compound results in decreased cell population proliferation, in Femur (PMID 28214531)
- the compound results in decreased cholesterol homeostasis, in Serum (PMID 29447956)
- [the compound results in decreased cholesterol homeostasis] which results in increased abundance of Cholesterol, in Serum (PMID 29447956)
- the compound results in decreased collagen biosynthetic process, in Serum (PMID 28214531)
- the compound affects embryo development, in Embryo, Mammalian, Yolk Sac (PMID 31704167)
- the compound affects embryo development, in Embryo, Mammalian, Head (PMID 32622971)
- the compound results in increased negative regulation of flagellated sperm motility, in Epididymis (PMID 29447956)
- the compound results in increased negative regulation of multicellular organism growth, in Body Regions (PMID 29447956)
- the compound results in increased negative regulation of organ growth, in Testis (PMID 29447956)
- the compound results in increased negative regulation of testosterone biosynthetic process, in Testis (PMID 29447956)
- the compound results in decreased spermatogenesis, in Seminiferous Tubules (PMID 29447956)
- 4-phenylbutyric acid inhibits the reaction [[the compound affects testosterone secretion] which results in decreased abundance of Testosterone], in Leydig Cells, Cells, Cultured (PMID 34958886)
- the compound affects testosterone secretion, in Leydig Cells, Cells, Cultured (PMID 34958886)
- [the compound affects testosterone secretion] which results in decreased abundance of Testosterone, in Leydig Cells, Cells, Cultured (PMID 34958886)

Compound: Chlormequat (MeSH D002716)
